Alcohol induced brain injury based on gut brain axis theory
Alcoholic brain injury is a modifiable risk factor: natural active substance intervention promises to improve alcohol-induced cognitive impairment. Wenqi Wang, et al. Front Nutr. 2025;12(NA). PMC12520895, F2

Mechanism of alcohol induced brain injury based on gut brain axis theory. Green arrows: neural pathway. Brown arrows: immune pathway. Pink arrows: endocrine pathway. ↑, increase; ↓, decrease; Glu, glutamic acid; GABA, γ-aminobutyric acid; 5-HT, 5-hydroxytryptamine; TNF-α, tumor necrosis factor-α; IL-10, interleukin-10; IL-6, interleukin-6; CRP, C-reactive protein; LPS, lipopolysaccharides; SCFA, short chain fatty acid; CRH, corticotropin releasing hormone; ACTH, adrenocorticotropic hormone; HPA axis, the hypothalamic-pituitary-adrenal axis

Text mining of the figure suggests these Homo sapiens genes: CRH, CRP, MTOR
